# C1orf162
Organism: Homo sapiens
Identifier: Q8NEQ5
Protein name: Transmembrane protein C1orf162

Regulation collected from pathway and interaction resources:
FOXP3 (Forkhead box protein P3) regulates transcription of C1orf162 [HTRIdb; PMID 20554955]

Intercellular roles and location: transmembrane, transmembrane predicted